Reaction catalysed:
- cyanate + hydrogencarbonate + 3 H(+) = NH4(+) + 2 CO2
Rhea reactions: cyanate + hydrogencarbonate + 3 H(+) = NH4(+) + 2 CO2 (RHEA:11120)

Swiss-Prot proteins (124 in 124 organisms):
- Acaryochloris marina (strain MBIC 11017): cynS (B0C8H2)
- Ajellomyces capsulatus (strain G186AR / H82 / ATCC MYA-2454 / RMSCC 2432) (Darling's disease fungus) (Histoplasma capsulatum): CYN1 (C0NWE3)
- Ajellomyces capsulatus (strain H143) (Darling's disease fungus) (Histoplasma capsulatum): CYN1 (C6HBW5)
- Ajellomyces dermatitidis (strain ER-3 / ATCC MYA-2586) (Blastomyces dermatitidis): CYN1 (C5G6H8)
- Albidiferax ferrireducens (strain ATCC BAA-621 / DSM 15236 / T118) (Rhodoferax ferrireducens): cynS (Q21S14)
- Aquifex aeolicus (strain VF5): cynS (O66587)
- Arabidopsis thaliana (Mouse-ear cress): CYN (O22683)
- Arthroderma otae (strain ATCC MYA-4605 / CBS 113480) (Microsporum canis): CYN1 (C5FMD4)
- Aspergillus clavatus (strain ATCC 1007 / CBS 513.65 / DSM 816 / NCTC 3887 / NRRL 1 / QM 1276 / 107): cyn1 (A1C7Y5)
- Aspergillus fischeri (strain ATCC 1020 / DSM 3700 / CBS 544.65 / FGSC A1164 / JCM 1740 / NRRL 181 / WB 181) (Neosartorya fischeri): cyn1 (A1DIL2)
- Aspergillus flavus (strain ATCC 200026 / FGSC A1120 / IAM 13836 / NRRL 3357 / JCM 12722 / SRRC 167): cyn1 (B8NQ08)
- Aspergillus fumigatus (strain ATCC MYA-4609 / CBS 101355 / FGSC A1100 / Af293) (Neosartorya fumigata): cyn1 (Q4WZL3)
- Aspergillus fumigatus (strain CBS 144.89 / FGSC A1163 / CEA10) (Neosartorya fumigata): cyn1 (B0XV83)
- Aspergillus nidulans (strain FGSC A4 / ATCC 38163 / CBS 112.46 / NRRL 194 / M139) (Emericella nidulans): cyn1 (C8VCM2)
- Aspergillus niger (strain ATCC MYA-4892 / CBS 513.88 / FGSC A1513): cyn1 (A2R692)
- Aspergillus oryzae (strain ATCC 42149 / RIB 40) (Yellow koji mold): cyn1 (Q2UAX9)
- Aspergillus terreus (strain NIH 2624 / FGSC A1156): cyn1 (Q0CVK8)
- Blastomyces gilchristii (strain SLH14081) (Blastomyces dermatitidis): CYN1 (C5JJW0)
- Botrytis cinerea (strain B05.10) (Noble rot fungus) (Botryotinia fuckeliana): cyn1 (A6S6V7)
- Burkholderia ambifaria (strain ATCC BAA-244 / DSM 16087 / CCUG 44356 / LMG 19182 / AMMD) (Burkholderia cepacia (strain AMMD)): cynS (Q0B2Y2)
- Burkholderia ambifaria (strain MC40-6): cynS (B1Z5U9)
- Burkholderia cenocepacia (strain ATCC BAA-245 / DSM 16553 / LMG 16656 / NCTC 13227 / J2315 / CF5610) (Burkholderia cepacia (strain J2315)): cynS (B4EJC2)
- Burkholderia cenocepacia (strain HI2424): cynS (A0AXK2)
- Burkholderia lata (strain ATCC 17760 / DSM 23089 / LMG 22485 / NCIMB 9086 / R18194 / 383): cynS (Q391E0)
- Burkholderia mallei (strain ATCC 23344): cynS (Q62H08)
- Burkholderia mallei (strain NCTC 10229): cynS (A2S5L0)
- Burkholderia mallei (strain NCTC 10247): cynS (A3MRF1)
- Burkholderia mallei (strain SAVP1): cynS (A1V0I2)
- Burkholderia orbicola (strain AU 1054): cynS (Q1BL48)
- Burkholderia orbicola (strain MC0-3): cynS (B1K759)
- Burkholderia pseudomallei (strain 1106a): cynS (A3NZD0)
- Burkholderia pseudomallei (strain 668): cynS (A3NDL7)
- Burkholderia pseudomallei (strain K96243): cynS (Q63QS4)
- Burkholderia thailandensis (strain ATCC 700388 / DSM 13276 / CCUG 48851 / CIP 106301 / E264): cynS (Q2SZA4)
- Burkholderia vietnamiensis (strain G4 / LMG 22486) (Burkholderia cepacia (strain R1808)): cynS (A4JRR6)
- Chaetomium globosum (Soil fungus): CYN1 (Q4JJB1)
- Chromobacterium violaceum (strain ATCC 12472 / DSM 30191 / JCM 1249 / CCUG 213 / NBRC 12614 / NCIMB 9131 / NCTC 9757 / MK): cynS (Q7NWU9)
- Coccidioides posadasii (strain C735) (Valley fever fungus): CYN1 (C5PDS9)
- Coprinopsis cinerea (strain Okayama-7 / 130 / ATCC MYA-4618 / FGSC 9003) (Inky cap fungus) (Hormographiella aspergillata): CYN1 (A8NV38)
- Cryptococcus deneoformans (strain B-3501A) (Cryptococcus neoformans var. neoformans serotype D): CYN1 (P0CN03)
- Cryptococcus deneoformans (strain JEC21 / ATCC MYA-565) (Cryptococcus neoformans var. neoformans serotype D): CYN1 (P0CN02)
- Cupriavidus necator (strain ATCC 17699 / DSM 428 / KCTC 22496 / NCIMB 10442 / H16 / Stanier 337) (Ralstonia eutropha): cynS (Q0K572)
- Dechloromonas aromatica (strain RCB): cynS (Q47G40)
- Escherichia coli (strain 55989 / EAEC): cynS (B7L4Z6)
- Escherichia coli (strain ATCC 8739 / DSM 1576 / NBRC 3972 / NCIMB 8545 / WDCM 00012 / Crooks): cynS (B1J0T9)
- Escherichia coli (strain K12 / DH10B): cynS (B1XBI8)
- Escherichia coli (strain K12): cynS (P00816)
- Escherichia coli (strain SE11): cynS (B6HZW6)
- Escherichia coli (strain SMS-3-5 / SECEC): cynS (B1LIM5)
- Escherichia coli O139:H28 (strain E24377A / ETEC): cynS (A7ZI88)
- Escherichia coli O157:H7: cynS (P58704)
- Escherichia coli O157:H7 (strain EC4115 / EHEC): cynS (B5Z2P3)
- Escherichia coli O17:K52:H18 (strain UMN026 / ExPEC): cynS (B7N8P7)
- Escherichia coli O7:K1 (strain IAI39 / ExPEC): cynS (B7NK15)
- Escherichia coli O8 (strain IAI1): cynS (B7M2Y9)
- Escherichia coli O9:H4 (strain HS): cynS (A7ZWY8)
- Fusarium vanettenii (strain ATCC MYA-4622 / CBS 123669 / FGSC 9596 / NRRL 45880 / 77-13-4) (Fusarium solani subsp. pisi): CYN1 (C7YTF5)
- Glycine max (Soybean) (Glycine hispida): CYN (C6SXE1)
- Histoplasma mississippiense (Darling's disease fungus): CYN1 (A6R853)
- Laccaria bicolor (strain S238N-H82 / ATCC MYA-4686) (Bicoloured deceiver) (Laccaria laccata var. bicolor): CYN1 (B0DN41)
- Marinomonas sp. (strain MWYL1): cynS (A6W1Q1)
- Medicago truncatula (Barrel medic) (Medicago tribuloides): CYN (B7FKW7)
- Methylibium petroleiphilum (strain ATCC BAA-1232 / LMG 22953 / PM1): cynS (A2SLJ8)
- Methylobacillus flagellatus (strain ATCC 51484 / DSM 6875 / VKM B-1610 / KT): cynS (Q1GZA1)
- Mycobacterium avium (strain 104): cynS (A0QL81)
- Mycobacteroides abscessus (strain ATCC 19977 / DSM 44196 / CCUG 20993 / CIP 104536 / JCM 13569 / NCTC 13031 / TMC 1543 / L948) (Mycobacterium abscessus): cynS (B1ME90)
- Mycolicibacterium paratuberculosis (strain ATCC BAA-968 / K-10) (Mycobacterium paratuberculosis): cynS (P61192)
- Mycolicibacterium vanbaalenii (strain DSM 7251 / JCM 13017 / BCRC 16820 / KCTC 9966 / NRRL B-24157 / PYR-1) (Mycobacterium vanbaalenii): cynS (A1T8R2)
- Mycosarcoma maydis (Corn smut fungus) (Ustilago maydis): CYN1 (Q4PD40)
- Neurospora crassa (strain ATCC 24698 / 74-OR23-1A / CBS 708.71 / DSM 1257 / FGSC 987): cyn1 (Q871Z4)
- Nostoc sp. (strain PCC 7120 / SAG 25.82 / UTEX 2576): cynS (P58703)
- Oryza sativa subsp. indica (Rice): CYN (A2Z8F9)
- Oryza sativa subsp. japonica (Rice): CYN (Q9FWK4)
- Paracoccidioides brasiliensis (strain Pb03): CYN1 (C0S4M2)
- Paracoccidioides brasiliensis (strain Pb18): CYN1 (C1FZ35)
- Paracoccidioides lutzii (strain ATCC MYA-826 / Pb01) (Paracoccidioides brasiliensis): CYN1 (C1H765)
- Parastagonospora nodorum (strain SN15 / ATCC MYA-4574 / FGSC 10173) (Glume blotch fungus) (Phaeosphaeria nodorum): CYN1 (Q0UBT2)
- Parasynechococcus marenigrum (strain WH8102): cynS (Q7U3E2)
- Penicillium rubens (strain ATCC 28089 / DSM 1075 / NRRL 1951 / Wisconsin 54-1255) (Penicillium chrysogenum): cyn1 (B6HIM5)
- Phaeodactylum tricornutum (strain CCAP 1055/1): CYN (B7FRE8)
- Photorhabdus laumondii subsp. laumondii (strain DSM 15139 / CIP 105565 / TT01) (Photorhabdus luminescens subsp. laumondii): cynS (Q7NA33)
- Physcomitrium patens (Spreading-leaved earth moss) (Physcomitrella patens): CYN (A9TND9)
- Podospora anserina (strain S / ATCC MYA-4624 / DSM 980 / FGSC 10383) (Pleurage anserina): CYN1 (B2B4S6)
- Polaromonas sp. (strain JS666 / ATCC BAA-500): cynS (Q12GT8)
- Polynucleobacter asymbioticus (strain DSM 18221 / CIP 109841 / QLW-P1DMWA-1) (Polynucleobacter necessarius subsp. asymbioticus): cynS (A4SXJ6)
- Populus trichocarpa (Western balsam poplar) (Populus balsamifera subsp. trichocarpa): CYN (B9HSR7)
- Prochlorococcus marinus (strain NATL1A): cynS (A2BZH4)
- Prochlorococcus marinus (strain NATL2A): cynS (Q46I00)
- Prochlorococcus marinus subsp. pastoris (strain CCMP1986 / NIES-2087 / MED4): cynS (Q7V2U0)
- Pseudomonas aeruginosa (strain ATCC 15692 / DSM 22644 / CIP 104116 / JCM 14847 / LMG 12228 / 1C / PRS 101 / PAO1): cynS (Q9I263)
- Pseudomonas aeruginosa (strain LESB58): cynS (B7VA51)
- Pseudomonas aeruginosa (strain UCBPP-PA14): cynS (Q02LK0)
- Pseudomonas entomophila (strain DSM 28517 / CCUG 61470 / CECT 7985 / L48): cynS (Q1I7P9)
- Pseudomonas fluorescens (strain ATCC BAA-477 / NRRL B-23932 / Pf-5): cynS (Q4KGL6)
- Pseudomonas paraeruginosa (strain DSM 24068 / PA7) (Pseudomonas aeruginosa (strain PA7)): cynS (A6V6B1)
- Pseudomonas putida (strain ATCC 700007 / DSM 6899 / JCM 31910 / BCRC 17059 / LMG 24140 / F1): cynS (A5W5F5)
- Pseudomonas putida (strain W619): cynS (B1JA05)
- Pseudomonas savastanoi pv. phaseolicola (strain 1448A / Race 6) (Pseudomonas syringae pv. phaseolicola (strain 1448A / Race 6)): cynS (Q48GB5)
- Pseudomonas syringae pv. syringae (strain B728a): cynS (Q4ZQQ7)
- Pseudomonas syringae pv. tomato (strain ATCC BAA-871 / DC3000): cynS (Q885A6)
- Pyrenophora tritici-repentis (strain Pt-1C-BFP) (Wheat tan spot fungus) (Drechslera tritici-repentis): cyn1 (B2WIX9)
- Pyricularia oryzae (strain 70-15 / ATCC MYA-4617 / FGSC 8958) (Rice blast fungus) (Magnaporthe oryzae): CYN1 (A4R2S1)
- Ralstonia pickettii (strain 12J): cynS (B2UK94)
- Ricinus communis (Castor bean): CYN (B9T3R0)
- Sclerotinia sclerotiorum (strain ATCC 18683 / 1980 / Ss-1) (White mold) (Whetzelinia sclerotiorum): cyn1 (A7F1L5)
- Serratia proteamaculans (strain 568): cynS (A8GBZ7)
- Sordaria macrospora (strain ATCC MYA-333 / DSM 997 / K(L3346) / K-hell): CYN1 (D1ZHN6)
- Sorghum bicolor (Sorghum) (Sorghum vulgare): CYN (C5WYI7)
- Sulfurisphaera tokodaii (strain DSM 16993 / JCM 10545 / NBRC 100140 / 7) (Sulfolobus tokodaii): cynS (Q972W5)
- Synechococcus elongatus (strain ATCC 33912 / PCC 7942 / FACHB-805) (Anacystis nidulans R2): cynS (Q59948)
- Synechococcus sp. (strain ATCC 27144 / PCC 6301 / SAUG 1402/1) (Anacystis nidulans): cynS (Q5N0J1)
- Synechococcus sp. (strain CC9311): cynS (Q0I634)
- Synechocystis sp. (strain ATCC 27184 / PCC 6803 / Kazusa): cynS (Q55367)
- Talaromyces marneffei (strain ATCC 18224 / CBS 334.59 / QM 7333) (Penicillium marneffei): cyn1 (B6Q2W9)
- Talaromyces stipitatus (strain ATCC 10500 / CBS 375.48 / QM 6759 / NRRL 1006) (Penicillium stipitatum): cyn1 (B8MQZ4)
- Teredinibacter turnerae (strain ATCC 39867 / T7901): cynS (C5BUK2)
- Thalassiosira pseudonana (Marine diatom) (Cyclotella nana): CYN (B5YM03)
- Thiobacillus denitrificans (strain ATCC 25259 / T1): cynS (Q3SHJ2)
- Trichormus variabilis (strain ATCC 29413 / PCC 7937) (Anabaena variabilis): cynS (Q3M8R1)
- Uncinocarpus reesii (strain UAMH 1704) (Gymnoascus siglerae): CYN1 (C4JUN6)
- Variovorax paradoxus (strain S110): cynS (C5CRQ4)
- Verticillium alfalfae (strain VaMs.102 / ATCC MYA-4576 / FGSC 10136) (Verticillium wilt of alfalfa) (Verticillium albo-atrum): CYN1 (C9S8A7)
- Vitis vinifera (Grape): CYN (A5BJL8)
- Zea mays (Maize): CYN (B6TTW1)

This is EC 4.2.1.104, cyanase.
Other names: cyanate aminohydrolase; cyanate C-N-lyase; cyanate hydratase; cyanate hydrolase; cyanate lyase
Class: Lyases (EC 4.-.-.-) > Carbon-oxygen lyases (EC 4.2.-.-) > Hydro-lyases (EC 4.2.1.-)
Comments:
- This enzyme, which is found in bacteria and plants, is used to decompose cyanate, which can be used as the sole source of nitrogen.
- The reaction can be considered as the reverse of 'carbamate = cyanate + H2O', where this is assisted by reaction with bicarbonate and carbon dioxide, and hence is classified in sub-subclass 4.2.1.
- Bicarbonate functions as a recycling substrate.
- Formerly EC 3.5.5.3 and EC 4.3.99.1.
